Relations of Homo sapiens ACSL6 in HumanCyc, through Pathway Commons
Pathway Commons derived these pairs by rule from the database's reactions. Any PMIDs belong to those reactions, and may not test the pair.

ACSL6 catalyses a step that follows the step catalysed by AANAT [PMID 8661026, 10548543, 10722724, 13084583, 15655248, 17379924 and 1 more]; ABHD5 [PMID 15655248]; ACAT1 [PMID 15655248, 17371050]; ACAT2 [PMID 7911016, 9380443, 10548543, 15655248, 15733928, 17379924 and 1 more]; ACOT1 [PMID 10548543, 11696000, 15638818, 15655248, 16423998, 16934754 and 11 more]; ACOT12 [PMID 10548543, 11696000, 15638818, 15655248, 16423998, 16934754 and 11 more]; ACOT2 [PMID 15655248, 16940157]; ACOT4 [PMID 15655248, 16940157]; ACOT7 [PMID 10548543, 11696000, 15638818, 15655248, 16423998, 16934754 and 11 more]; ACOT8 [PMID 15655248]; ACOT9 [PMID 15655248]; AGPAT1 [PMID 838734, 9212163, 9461603, 10548543, 15367102, 15655248 and 10 more]; AGPAT2 [PMID 9212163, 9461603, 10548543, 15367102, 15655248, 16495223 and 9 more]; AGPAT3 [PMID 9212163, 9461603, 10548543, 12925777, 15367102, 15655248 and 14 more]; AGPAT4 [PMID 9212163, 9461603, 10548543, 15367102, 15655248, 16495223 and 9 more]; AGPAT5 [PMID 9212163, 9461603, 10548543, 15367102, 15655248, 16495223 and 10 more]; ALAS1 [PMID 2095458, 15655248]; ALAS2 [PMID 2095458, 15655248]; AWAT1 [PMID 15655248]; AWAT2 [PMID 10548543, 15220349, 15655248, 15671038, 16106050, 17379924 and 3 more]; BAAT [PMID 2037576, 8034703, 10548543, 10884298, 12663868, 14699511 and 3 more]; CERS1 [PMID 9872981, 10548543, 15655248, 16100120, 16793762, 17379924 and 10 more]; CERS2 [PMID 10548543, 15655248, 16100120, 16793762, 17379924, 17681178 and 10 more]; CERS3 [PMID 10548543, 15655248, 16100120, 16793762, 17379924, 17681178 and 10 more]; CERS4 [PMID 10548543, 12912983, 15655248, 16100120, 16793762, 17379924 and 10 more].
ACSL6 catalyses a step that follows the step catalysed by CERS5 [PMID 10548543, 15655248, 16100120, 16793762, 17379924, 17681178 and 9 more]; CERS6 [PMID 10548543, 15655248, 15823095, 16100120, 16793762, 17379924 and 11 more]; CHAT [PMID 1339386, 10548543, 15655248, 17379924, 17681178]; CLYBL [PMID 15655248, 24334609]; COASY [PMID 10548543, 11923312, 11994049, 14514684, 15655248, 17379924 and 1 more]; CPT1A [PMID 9344464, 9691089, 10548543, 11356169, 11790793, 14517221 and 6 more]; CPT1B [PMID 9344464, 9691089, 10548543, 11356169, 11790793, 14517221 and 5 more]; CPT1C [PMID 15655248]; CPT2 [PMID 1528846, 15655248]; CRAT [PMID 12526798, 15655248]; CROT [PMID 10486279, 15655248]; DGAT1 [PMID 9756920, 10548543, 11481335, 11672446, 14521909, 15655248 and 3 more]; DGAT2 [PMID 9756920, 10548543, 11481335, 11672446, 14521909, 15655248 and 3 more]; DLAT [PMID 2198287, 15655248]; ELOVL1 [PMID 10548543, 12371743, 15655248, 16036915, 17379924, 17681178 and 3 more]; ELOVL2 [PMID 10548543, 12371743, 15655248, 17379924, 17681178, 20937905]; ELOVL4 [PMID 10548543, 15655248, 16036915, 17379924, 17681178, 18329855 and 1 more]; ELOVL5 [PMID 10548543, 10970790, 12371743, 15655248, 17379924, 17681178 and 1 more]; ELOVL6 [PMID 10548543, 11567032, 15655248, 17379924, 17681178, 19505953 and 2 more]; ELOVL7 [PMID 10548543, 15655248, 17379924, 17681178, 19505953, 19826053 and 2 more]; FAR1 [PMID 10548543, 15220348, 15655248, 17379924, 17681178]; FAR2 [PMID 10548543, 15220348, 15655248, 17379924, 17681178]; FASN [PMID 7567999, 10548543, 12689621, 15655248, 17379924, 17681178]; GCAT [PMID 15655248]; GLYAT [PMID 15655248].
ACSL6 catalyses a step that follows the step catalysed by GLYATL1 [PMID 15655248]; GLYATL2 [PMID 15655248]; GNPAT [PMID 8186247, 9536089, 10548543, 10553003, 15655248, 17379924 and 1 more]; GNPNAT1 [PMID 10548543, 15655248, 17379924, 17681178, 18675810]; GPAM [PMID 10548543, 15655248, 17379924, 17681178, 18238778, 18718904 and 1 more]; GPAT2 [PMID 10548543, 15655248, 17379924, 17681178, 18238778, 18718904 and 1 more]; GPAT3 [PMID 9212163, 9461603, 10548543, 15367102, 15655248, 16495223 and 9 more]; GPAT4 [PMID 9212163, 9461603, 10548543, 15367102, 15655248, 16495223 and 11 more]; HGSNAT [PMID 15655248]; HIBCH [PMID 13457352, 15655248]; HMGCR [PMID 1967820, 10548543, 10698924, 15655248, 17379924, 17681178]; HMGCS1 [PMID 7913309, 10548543, 15655248, 17379924, 17681178]; HMGCS2 [PMID 7893153, 15655248]; KAT2A [PMID 15655248, 29211711]; LCLAT1 [PMID 9212163, 9461603, 10548543, 15152008, 15367102, 15655248 and 11 more]; LPCAT1 [PMID 9212163, 9461603, 10548543, 15367102, 15485873, 15655248 and 15 more]; LPCAT2 [PMID 10548543, 15655248, 16243729, 16704971, 16864775, 17182612 and 5 more]; LPCAT3 [PMID 10548543, 15655248, 16243729, 16704971, 16864775, 17182612 and 8 more]; LPCAT4 [PMID 9212163, 9461603, 10548543, 15367102, 15485873, 15655248 and 18 more]; LRAT [PMID 15655248]; MBOAT1 [PMID 10548543, 15655248, 17379924, 17681178, 18195019, 18287005 and 4 more]; MBOAT2 [PMID 10548543, 15655248, 16243729, 16704971, 16864775, 17182612 and 8 more]; MBOAT7 [PMID 10548543, 15655248, 17379924, 17681178, 18094042, 18772128]; MOGAT1 [PMID 10548543, 12618427, 12824082, 14970677, 15655248, 17379924 and 2 more]; MOGAT2 [PMID 10548543, 12618427, 12824082, 14970677, 15655248, 17379924 and 2 more].
ACSL6 catalyses a step that follows the step catalysed by MOGAT3 [PMID 10548543, 12618427, 12824082, 14970677, 15655248, 17379924 and 2 more]; NAA20 [PMID 15655248, 18570629]; NAA25 [PMID 15655248, 18570629]; NAGS [PMID 7126172, 15655248]; NAT1 [PMID 9024171, 10548543, 15655248, 17379924, 17681178, 19842618]; NAT2 [PMID 9024171, 10548543, 15655248, 17379924, 17681178, 19842618]; NAT8 [PMID 15655248]; NMT1 [PMID 3006923, 7797518, 8124721, 8151761, 9353336, 9506952 and 5 more]; NMT2 [PMID 1548743, 3006923, 9353336, 9506952, 10548543, 11527981 and 4 more]; SAT1 [PMID 1985966, 7873553, 8360194, 10548543, 15655248, 15784477 and 2 more]; SAT2 [PMID 15655248]; SOAT1 [PMID 8049197, 8407899, 9020103, 9756920, 9857049, 10438503 and 7 more]; SOAT2 [PMID 8049197, 8407899, 9756920, 10438503, 10548543, 11584272 and 5 more]; SPTLC1 [PMID 9363775, 10548543, 10722674, 15655248, 17023427, 17331073 and 11 more]; SPTLC2 [PMID 9363775, 10548543, 10722674, 15655248, 17023427, 17331073 and 11 more]; SPTLC3 [PMID 9363775, 10548543, 10722674, 15655248, 17023427, 17331073 and 11 more]; SPTSSA [PMID 9363775, 10548543, 10722674, 15655248, 17023427, 17331073 and 11 more].
ACSL6 catalyses a step that precedes the step catalysed by AK1 [PMID 15655248]; AK2 [PMID 5484814, 6182143, 10548543, 15655248, 17379924, 17681178]; AK3 [PMID 15655248]; AK4 [PMID 15655248]; AK5 [PMID 10215863, 15655248]; AK7 [PMID 15655248]; AK8 [PMID 15655248]; AMPD1 [PMID 1429593, 9857047, 10548543, 15655248, 17379924, 17681178]; AMPD2 [PMID 1429593, 7646062, 9857047, 10548543, 15646034, 15655248 and 2 more]; AMPD3 [PMID 1429593, 9857047, 10548543, 15655248, 17379924, 17681178]; NT5C1A [PMID 8967393, 11133996, 15655248]; NT5C1B [PMID 10548543, 11690631, 12750059, 15655248, 17379924, 17681178]; NT5C2 [PMID 15655248]; NT5C3A [PMID 15655248]; NT5E [PMID 15655248].
ACSL6 controls consumption of (4Z,7Z,10Z,13Z,16Z,19Z)-docosahexaenoate [PMID 15655248].
ACSL6 controls production of (4Z,7Z,10Z,13Z,16Z,19Z)-docosahexaenoyl-CoA(4-) [PMID 15655248].